aspartyl-glutamyl-valyl-aspartal
Homo sapiens, Comparative Toxicogenomics Database, MeSH C108637

Interactions in context:
- aspartyl-glutamyl-valyl-aspartal inhibits the reaction [Arsenic Trioxide promotes the reaction [AKT1 protein binds to PPP2CA protein]] (PMID 21655183)
- [aspartyl-glutamyl-valyl-aspartal results in decreased activity of CASP3 protein] inhibits the reaction [Arsenic Trioxide results in decreased phosphorylation of AKT1 protein] (PMID 21655183)
- aspartyl-glutamyl-valyl-aspartal inhibits the reaction [Paclitaxel results in increased phosphorylation of BCL2 protein] (PMID 11160861)
- [aspartyl-glutamyl-valyl-aspartal results in decreased activity of CASP3 protein] promotes the reaction [[tyrosyl-valyl-alanyl-aspartal results in decreased activity of CASP1 protein] which results in decreased susceptibility to Resveratrol] (PMID 9680369)
- [tyrosyl-valyl-alanyl-aspartal results in decreased activity of CASP1 protein] promotes the reaction [[aspartyl-glutamyl-valyl-aspartal results in decreased activity of CASP3 protein] which results in decreased susceptibility to Resveratrol] (PMID 9680369)
- aspartyl-glutamyl-valyl-aspartal inhibits the reaction [teroxirone results in increased cleavage of CASP3 protein] (PMID 23954467)
- [aspartyl-glutamyl-valyl-aspartal results in decreased activity of CASP3 protein] which results in decreased degradation of PPP2R1A protein (PMID 21655183)
- [aspartyl-glutamyl-valyl-aspartal results in decreased activity of CASP3 protein] which results in decreased susceptibility to Resveratrol (PMID 9680369)
- [teroxirone co-treated with aspartyl-glutamyl-valyl-aspartal] results in increased expression of CCNB1 protein (PMID 23954467)
- aspartyl-glutamyl-valyl-aspartal inhibits the reaction [Paclitaxel results in increased cleavage of MAP3K1 protein] (PMID 11160861)
- aspartyl-glutamyl-valyl-aspartal inhibits the reaction [Paclitaxel results in increased activity of MAPK8 protein] (PMID 11160861)
- aspartyl-glutamyl-valyl-aspartal inhibits the reaction [Rotenone results in increased cleavage of PARP1 protein] (PMID 14976342)
- aspartyl-glutamyl-valyl-aspartal inhibits the reaction [teroxirone results in increased cleavage of PARP1 protein] (PMID 23954467)

Effects on cell and tissue processes:
- aspartyl-glutamyl-valyl-aspartal affects the reaction [alvocidib results in increased apoptotic process], in Cervix Uteri, HeLa Cells (PMID 10896673)
- aspartyl-glutamyl-valyl-aspartal inhibits the reaction [alvocidib results in increased apoptotic process], in Lung, Cell Line, Tumor (PMID 10896673)
- aspartyl-glutamyl-valyl-aspartal inhibits the reaction [Asbestos, Amosite results in increased apoptotic process], in Lung, Cell Line, Tumor (PMID 11329530)
- aspartyl-glutamyl-valyl-aspartal inhibits the reaction [Camptothecin results in increased apoptotic process], in Cervix Uteri, HeLa Cells (PMID 10896673)
- aspartyl-glutamyl-valyl-aspartal inhibits the reaction [Omeprazole results in increased apoptotic process], in Jurkat Cells (PMID 15461867)
- aspartyl-glutamyl-valyl-aspartal inhibits the reaction [Ouabain results in increased apoptotic process], in Prostate, Myocytes, Smooth Muscle, Cells, Cultured (PMID 11435898)
- aspartyl-glutamyl-valyl-aspartal inhibits the reaction [Paclitaxel results in increased apoptotic process], in HL-60 Cells (PMID 11160861)
- aspartyl-glutamyl-valyl-aspartal inhibits the reaction [Rotenone results in increased apoptotic process], in Neurons, Cell Line (PMID 14976342)
- aspartyl-glutamyl-valyl-aspartal inhibits the reaction [teroxirone results in decreased G0 to G1 transition], in A549 Cells (PMID 23954467)
- aspartyl-glutamyl-valyl-aspartal inhibits the reaction [teroxirone results in decreased G0 to G1 transition], in Lung, Cell Line, Tumor (PMID 23954467)
- aspartyl-glutamyl-valyl-aspartal inhibits the reaction [teroxirone results in increased G2/M transition of mitotic cell cycle], in A549 Cells (PMID 23954467)
- aspartyl-glutamyl-valyl-aspartal inhibits the reaction [teroxirone results in increased G2/M transition of mitotic cell cycle], in Lung, Cell Line, Tumor (PMID 23954467)
- aspartyl-glutamyl-valyl-aspartal inhibits the reaction [teroxirone results in increased negative regulation of mitotic cell cycle], in A549 Cells (PMID 23954467)
- aspartyl-glutamyl-valyl-aspartal inhibits the reaction [teroxirone results in increased negative regulation of mitotic cell cycle], in Lung, Cell Line, Tumor (PMID 23954467)
